Pentose phosphate pathway in Ralstonia nicotianae (strain ATCC BAA-1114 / GMI1000) (Ralstonia solanacearum)

Class: Carbohydrate degradation

Sub-pathway: D-ribose 5-phosphate from D-ribulose 5-phosphate (non-oxidative stage)
Step 1 of 1: Ribose-5-phosphate isomerase A, gene rpiA (RSc1232), UniProt Q8Y013, EC 5.3.1.6
  aldehydo-D-ribose 5-phosphate = D-ribulose 5-phosphate [RHEA:14657]
  Function: Catalyzes the reversible conversion of ribose-5-phosphate to ribulose 5-phosphate.
  Evidence for the pathway: by sequence model

Sub-pathway: D-glyceraldehyde 3-phosphate and beta-D-fructose 6-phosphate from D-ribose 5-phosphate and D-xylulose 5-phosphate (non-oxidative stage)
Step 2 of 3: Transaldolase, gene tal (RSc1231), UniProt Q8Y014, EC 2.2.1.2
  D-sedoheptulose 7-phosphate + D-glyceraldehyde 3-phosphate = D-erythrose 4-phosphate + beta-D-fructose 6-phosphate [RHEA:17053]
  Location: Cytoplasm
  Evidence for the pathway: by sequence model
